Fundamental ferroptosis-related intracellular pathways and mitochondrial regulation
Mitochondria-mediated Ferroptosis in Diseases Therapy: From Molecular Mechanisms to Implications. Fuhai Feng, et al. Aging Dis. 2024 Apr 1;15(2). PMC10917537, F1

The fundamental ferroptosis-related intracellular pathways and mitochondrial regulation. Metabolic pathways for lipids: Xc mediates the exchange of cystine and Glu, while cystine stimulates GSH synthesis. Gln is converted to Glu, which is crucial for CDI ferroptosis, with the assistance of GIS2 and the action of GPT and GDT. ACSL4 and LPCAT 3 esterify PUFA to PE, preparing for subsequent peroxidation reactions catalyzed by LOX or POR enzymes or mediated by cellular free iron via the Fenton reaction. Iron metabolic pathway: Iron binds to TF, enters the cell via TfR1, and is then released into the LIP in the cytoplasm, where it participates in the Fenton reaction, producing ROS and promoting ferroptosis. ROS can also trigger the secretion of IL-1 and IL-18 via inflammasome signaling, contributing to inflammation. ETC stimulates ATP synthesis via PCr and activates AMPK, which inhibits ACC and decreases PUFA synthesis. Iron can enter the mitochondria through VDAC2/3, Mfrn1/2 or via the Fenton reaction, resulting in ferroptosis. Mitochondrial iron can also enter the ISC assembly machinery, which is responsible for the maturation of all cellular (Fe-S) clusters. NEET iron-sulfur proteins transfer their 2Fe-2S clusters to the apolipoprotein receptor proteins and the CIA system. FtMt is involved in mitochondrial iron storage. BID induces ferroptosis by activating BAX and BAK And CISD1 modulates iron export in mitochondria. Abbreviations: AOA, amino-oxyacetic acid; ACSF2, acyl-CoA synthetase family member 2; Glu, glutamate; Gln, glutamine; AMPK, Adenosine monophosphate-activated protein kinase; GSSG, glutathione disulfide; GSH, glutathione; PUFA, polyunsaturated fatty acid; GPT, glutamate-pyruvate transaminase; ACSL4, acyl-CoA synthetase long-chain family member 4; TfR1, transferrin Receptor 1; GLS2, glutaminase 2; Mfrn1/2, mitoferrin 1/2; mitoROS, mitochondrial ROS; LIP, labile iron pool; BID, BH3 interacting-domain death agonist; BAK, Bcl-2 homologous antagonist killer; VDAC2/3, voltage-dependent anion channels 2/3; BAX, Bcl-2-associated X protein; ETC, electron transport chain; CISD1, CDGSH Iron Sulfur Domain 1; FtMt, mitochondrial ferritin; ACSL4, acyl-CoA synthetase long-chain family member 4; MCU, mitochondrial calcium uniporter; LOX, lipoxygenase; CoA, coenzyme A; α-KG: alpha-ketoglutarate; GDH, glutamate dehydrogenase; GOT, glutamic oxaloacetic transaminase; TCA cycle, tricarboxylic acid cycle; PCr, phosphocreatine; ATP, adenosine triphosphate; ROS, ROS; IL-1β, Interleukin-1β; 12/15LOX, 12/15 lipoxygenase; FPN, ferroportin; IL-18, Interleukin-18; ACC, acetyl-CoA carboxylase; MNCX, mitochondrial sodium calcium exchanger

Possible Homo sapiens genes, matched automatically to the figure's text: GPX4, LOX, ACSL4, VDAC3, VDAC2, GLS2, GPT, BID
